Reaction: H+ + NADPH + O2 + [G-actin]-L-methionine <-> H2O + NADP+ + [G-actin]-L-methionine-(R)-S-oxide (SABIO-RK)

Homo sapiens: F-actin monooxygenase (EC 1.14.13.225), ACTA1 (P68135), MICAL1 (Q8TDZ2). Source: Kinetic and spectroscopic characterization of the putative monooxygenase domain of human MICAL-1 (PMID 21864500).
  - O2 + H+ + NADPH + [G-actin]-L-methionine => [G-actin]-L-methionine-(R)-S-oxide + NADP+ + H2O; cofactor FAD
  values for mutant residues 1-496 C-terminal His6-tag, pH 8.0, 25.0 °C: Km(NADPH) 9.6e-05 M, kcat(NADPH) 4.5 s^-1, kcat/Km(NADPH) 4.7e+04 M^-1 s^-1